Digoxin
Sus scrofa, Comparative Toxicogenomics Database, MeSH D004077

Digoxin results in decreased activity of protein:
- ATP1A1 (PMID 28438630)

Effects on cell and tissue processes:
- Digoxin results in decreased positive regulation of viral life cycle, in Testis, Epithelial Cells, Cell Line (PMID 28438630)
